TAF13: pathway-derived functional interactions
Reactome functional interaction network. Organism: Homo sapiens.

- TAF13 acts on [catalysis, same complex, shared input] ELL, ELL2, ELL3, ICE1, ICE2, INTS1, INTS10, INTS11, INTS12, INTS13, INTS14, INTS2, INTS3, INTS4, INTS5, INTS6, INTS7, INTS8, INTS9, NABP1, NABP2, ZC3H8.
- TAF13 acts on [catalysis] TP53.
- TAF13 is acted on by [activation] PCF11, SSU72, SUPT4H1, SUPT5H.
- TAF13 is acted on by [catalysis, same complex, shared input] CCNH, CDK7, ERCC2, ERCC3, GTF2F1, GTF2F2, GTF2H1, GTF2H2, GTF2H3, GTF2H4, GTF2H5, MNAT1, POLR2A, POLR2B, POLR2C, POLR2D, POLR2E, POLR2F, POLR2G, POLR2H, POLR2I, POLR2J, POLR2K, POLR2L.
- TAF13 is functionally linked, without direction, to [same complex, shared input] CCNK, CCNT1, CCNT2, CDK9, GTF2A1, GTF2A2, GTF2B, GTF2E1, GTF2E2, NCBP1, NCBP2, PHAX, POU2F1, POU2F2, RPAP2, RPRD1A, RPRD1B, RPRD2, SNAPC1, SNAPC2, SNAPC3, SNAPC4, SNAPC5, SP1, SRRT, TBP, ZNF143.
- TAF13 is functionally linked, without direction, to [same complex] TAF1, TAF10, TAF11, TAF12, TAF15, TAF1L, TAF2, TAF3, TAF4, TAF4B, TAF5, TAF6, TAF7, TAF8, TAF9, TAF9B.